MNXR204568: reaction in the MetaNetX namespace

Reaction: 5,6-Dihydro-5-fluorouracil [side 1] = 5,6-Dihydro-5-fluorouracil [side 2]
Mass and charge balanced. Transport between compartments.
Compounds:
- 5,6-Dihydro-5-fluorouracil (MNXM6119; chebi:80624), C4H5FN2O2, charge 0, SMILES O=C1NCC(F)C(=O)N1

The same reaction in each source database:
- VMH DH5FURAt: 5,6-Dihydro-5-fluorouracil [extracellular] => 5,6-Dihydro-5-fluorouracil [cytosol]
- VMH DH5FURAtex: 5,6-Dihydro-5-fluorouracil [extracellular] => 5,6-Dihydro-5-fluorouracil [periplasm]
- VMH DH5FURAtpp: 5,6-Dihydro-5-fluorouracil [periplasm] => 5,6-Dihydro-5-fluorouracil [cytosol]
